Organism: Homo sapiens
Source: HPMR, subsubclass

Members (5):
CASR, GPR156, TAS1R1, TAS1R2, TAS1R3

Category: Calcium